Equation: 3,4-dihydroxypyridine + O-acetyl-L-serine = 3-(3,4-dihydroxypyridin-1-yl)-L-alanine + acetate + H(+)
Left side:
- 3,4-dihydroxypyridine [pyridine-3,4-diol]: CHEBI:29053; formula C5H5NO2, charge 0; SMILES Oc1ccncc1O
- O-acetyl-L-serine [O-acetyl-L-serine zwitterion]: CHEBI:58340; formula C5H9NO4, charge 0; SMILES CC(=O)OC[C@H]([NH3+])C(=O)[O-]
Right side:
- 3-(3,4-dihydroxypyridin-1-yl)-L-alanine [3-(3,4-dihydroxypyridinium-1-yl)-L-alanine zwitterion]: CHEBI:77848; formula C8H10N2O4, charge 0; SMILES [NH3+][C@@H](C[n+]1ccc(O)c([O-])c1)C(=O)[O-]
- acetate: CHEBI:30089; formula C2H3O2, charge -1; SMILES CC(=O)[O-]
- H(+) [hydron]: CHEBI:15378; formula H, charge 1; SMILES [H+]
Reaction SMILES (left to right): OC1=C(O)C=NC=C1.CC(=O)OC[C@H]([NH3+])C(=O)[O-]>>[NH3+][C@@H](C[N+]1=CC([O-])=C(O)C=C1)C(=O)[O-].CC(=O)[O-].[H+]
Status: approved, chemically balanced.

Enzymes curated in Swiss-Prot (1 proteins, 1 organisms):
- Citrullus lanatus (Watermelon) (Citrullus vulgaris): (Q43317; experimental; PMID:9013806)

Literature: PMID:8280125

Enzyme classification: EC 2.5.1.52, L-mimosine synthase
Gene Ontology function: GO:0050461 L-mimosine synthase activity
Cross-references: MetaCyc RXN-7461; KEGG R04091
Rhea entry RHEA:12693.
